A drug

Properties:
- Formula: C20H26N4O
- Exact mass: 338.2107
- Mol weight: 338.45

Efficacy:
- Antimigraine, Dopamine receptor agonist

Targets:
- DRD2
- DRD3
- DRD4

Pathways of the targets:
- Neuroactive ligand-receptor interaction (hsa04080)
- Dopaminergic synapse (hsa04728)

Class:
- Neuropsychiatric agent
- DG01483  5-HT1A-receptor agonist
- DG01472  Dopamine agonist
- DG01468  Dopamine D2-receptor agonist
- DG01964  Ergot alkaloid
- DG01982  Antimigraine, ergot alkaloid

The drug described above: Lisuride (INN)
KEGG drug D08132

Classification:
- Anatomical Therapeutic Chemical (ATC) classification > G GENITO URINARY SYSTEM AND SEX HORMONES > G02 OTHER GYNECOLOGICALS > G02C OTHER GYNECOLOGICALS > G02CB Prolactine inhibitors > G02CB02 Lisuride
- Anatomical Therapeutic Chemical (ATC) classification > N NERVOUS SYSTEM > N02 ANALGESICS > N02C ANTIMIGRAINE PREPARATIONS > N02CA Ergot alkaloids > N02CA07 Lisuride
- Drug groups > Neuropsychiatric agent > DG01483  5-HT1A-receptor agonist > DG00453  Lisuride
- Drug groups > Neuropsychiatric agent > DG01472  Dopamine agonist > DG01468  Dopamine D2-receptor agonist > DG00453  Lisuride
- Drug groups > Neuropsychiatric agent > DG01964  Ergot alkaloid > DG01982  Antimigraine, ergot alkaloid > DG00453  Lisuride
- Target-based classification of drugs > G Protein-coupled receptors > Rhodopsin family > Dopamine > DRD2
- Target-based classification of drugs > G Protein-coupled receptors > Rhodopsin family > Dopamine > DRD3
- Target-based classification of drugs > G Protein-coupled receptors > Rhodopsin family > Dopamine > DRD4

Comment:
- Ergot alkaloid
- Prolactin inhibitor
- ATC code: G02CB02 N02CA07
- Chemical structure group: DG00453

Cross-references:
- CAS: 18016-80-3
- PubChem: 96024822
- PDB-CCD: H8G[PDBj]
- LigandBox: D08132
- NIKKAJI: J10.957F
